Data on one enzyme class from the literature (BRENDA)
Reaction: RH + HBr + H2O2 = RBr + 2 H2O

Substrates and products:
- cannot catalyze chlorination; Streptomyces phaeochromogenes, Streptomyces phaeochromogenes NRRL B-3559 [van Pee 1984]
- in absence or presence of bromide, the enzyme is able to catalyze the oxidation of o-dianisidine, pyrogallol and o-phenylendiamine. The enzyme ahows catalase activity; Streptomyces phaeochromogenes, Streptomyces phaeochromogenes RRL B-3559 [van Pee 1985]
- reaction of ferric DdPoxA with cyanide and H2O2 and reaction of compound I with bromide, stopped-flow measurements. DdPoxA compound I is an efficient oxidant of iodide and thiocyanate; Dictyostelium discoideum [Nicolussi 2018]
- the enzyme also shows catalase activity; Pseudomonas sp. [Kuusk 2001]
- Br- + H2O2 + 1,1-dimethyl-4-chloro-3,5-cyclohexanedione -> ? (i.e. monochlorodimedone); Pseudomonas sp., Streptomyces phaeochromogenes, Streptomyces phaeochromogenes RRL B-3559 [Kuusk 2001, van Pee 1985]
- Br- + H2O2 + 3-chloro-4-(2-nitro-3-chlorophenyl)pyrrole -> 2-bromo-3-chloro-4-(2-nitro-3-chlorophenyl)pyrrole + ?; Streptomyces phaeochromogenes, Streptomyces phaeochromogenes NRRL B-3559 [van Pee 1984]
- Br- + H2O2 + dianisidine -> ?; Pseudomonas sp. [Kuusk 2001]
- Br- + H2O2 + monochlorodimedone -> ?; Streptomyces phaeochromogenes, Streptomyces phaeochromogenes NRRL B-3559 [van Pee 1984]
- DdPoxA + bromide + H2O2 -> ? (DdPoxA compound I is the redox intermediate formed by the Fe(III) form with H2O2); Dictyostelium discoideum [Nicolussi 2018]
- DdPoxA + chloride + H2O2 -> ? (DdPoxA compound I is the redox intermediate formed by the Fe(III) form with H2O2); Dictyostelium discoideum [Nicolussi 2018]
- DdPoxA + cyanide + H2O2 -> ? (DdPoxA compound I is the redox intermediate formed by the Fe(III) form with H2O2, formation of the DdPoxA-cyanide low spin complex); Dictyostelium discoideum [Nicolussi 2018]
- DdPoxA + iodide + H2O2 -> ? (DdPoxA compound I is the redox intermediate formed by the Fe(III) form with H2O2); Dictyostelium discoideum [Nicolussi 2018]
- DdPoxA + thiocyanate + H2O2 -> ? (DdPoxA compound I is the redox intermediate formed by the Fe(III) form with H2O2); Dictyostelium discoideum [Nicolussi 2018]

Cofactors:
- heme (DdPoxA displays high structural similarity to mammalian peroxidases but unusual post-translational heme modification); Dictyostelium discoideum [Nicolussi 2018]
- heme (contains 0.91 molecules of heme per dimer, hame type IX); Streptomyces phaeochromogenes [van Pee 1985]
- heme (presence of a protophorphyrin IX heme group); Pseudomonas sp. [Kuusk 2001]

Inhibitors (-):
- azide (75 mM, 50% inhibition); Pseudomonas sp. [Kuusk 2001]
- cyanide (0.023 mM, 50% inhibition); Pseudomonas sp. [Kuusk 2001]

KM:
- pre-steady-state kinetics and stopped-flow kinetic analysis, overview; Dictyostelium discoideum [Nicolussi 2018]

Specific activity:
- 5283 µmol/min/mg; Pseudomonas sp. [Kuusk 2001]

Function:
- active site architecture analysis and comparison, e.g. to lactoperoxidase (LPO). DdPoxA has only one covalent link between the 1-methyl substituent of the prosthetic group and Glu236 because the DdPoxA residue corresponding to Asp-225 of LPO is an isoleucine. The important catalytic residues on the distal heme site (His101, Gln97, and Arg233) are fully conserved, including Glu236 that forms an ester bond with the 1-methyl substituent of the heme porphyrin ring; Dictyostelium discoideum [Nicolussi 2018]
- evolution (DdPoxA is a member of the peroxidase-cyclooxygenase superfamily, family 6. Phylogenetic reconstruction of the main evolutionary lines of the mammalian heme peroxidases such as lactoperoxidase or myeloperoxidase reveals the presence of other bacterial and early eukaryotic representatives within family 6 of the peroxidase-cyclooxygenase superfamily); Dictyostelium discoideum [Nicolussi 2018]
- malfunction (the DELTADdpoxA mutant has significant deficiencies in keeping the slug and the sori sterile upon cell development); Dictyostelium discoideum [Nicolussi 2018]

Expression:
- up-regulated (expression of DdPoxA is upregulated at late developmental stages, starting approximately from 12 h after initiation of starvation); Dictyostelium discoideum [Nicolussi 2018]

Localisation:
- endosome (recycling); Dictyostelium discoideum [Nicolussi 2018]
- extracellular; Dictyostelium discoideum [Nicolussi 2018]
- Golgi apparatus; Dictyostelium discoideum [Nicolussi 2018]

Source tissue:
- expression of DdPoxA is upregulated at late developmental stages, starting approximately from 12 h after initiation of starvation; Dictyostelium discoideum [Nicolussi 2018]

Post-translational modification:
- autocatalytic posttranslational modification of the heme group without requirement for hydrogen peroxide; Dictyostelium discoideum [Nicolussi 2018]
- glycoprotein (the secreted glycosylated peroxidase has three N-glycosylation sites at positions Asn62, Asn131, and Asn338. The overall and heme cavity architecture are not affected at pH 5.0 and pH 9.0 by deglycosylation through Endo Hf glucosidase); Dictyostelium discoideum [Nicolussi 2018]

Variants:
- construction of DELTADdpoxA mutant cells. The mutant has significant deficiencies in keeping the slug and the sori sterile upon cell development; Dictyostelium discoideum [Nicolussi 2018]

Subunits:
- the enzyme structure shows the overall largely alpha-helical structural organization of DdPoxA. Only three small antiparallel beta-strands (residues Phe43-Pro46, Ala141-Glu143, and Tyr160-Asn164) are present. The protein is composed of 21 alpha-helices of varying length. The central core of the molecule consists of five long alpha-helices (H2, H6, H7, H8, and H13) with the covalently attached heme; Dictyostelium discoideum [Nicolussi 2018]
- dimer (2 * 72500, SDS-PAGE under denaturing and non-denaturing conditions); Streptomyces phaeochromogenes [van Pee 1985]
- dimer (2 * 77000, SDS-PAGE); Pseudomonas sp. [Kuusk 2001]
- monomer (1 * 60700, about, sequence calculation); Dictyostelium discoideum [Nicolussi 2018]

Molecular weight:
- 147000 Da (gel filtration); Streptomyces phaeochromogenes [van Pee 1985]
- 153000 Da (gel filtration); Pseudomonas sp. [Kuusk 2001]
- 60700 Da (about, sequence calculation); Dictyostelium discoideum [Nicolussi 2018]
- 63400 Da (gel filtration); Dictyostelium discoideum [Nicolussi 2018]
- 72500 Da (2 * 72500, SDS-PAGE under denaturing and non-denaturing conditions); Streptomyces phaeochromogenes [van Pee 1985]
- 77000 Da (2 * 77000, SDS-PAGE); Pseudomonas sp. [Kuusk 2001]

pH optimum:
- 5; Streptomyces phaeochromogenes [van Pee 1984]
- 5 (bromoperoxidase activity); Pseudomonas sp., Streptomyces phaeochromogenes [Kuusk 2001, van Pee 1985]
- 7 (assay at); Dictyostelium discoideum [Nicolussi 2018]
- 7 (catalase activity); Streptomyces phaeochromogenes [van Pee 1985]

pH range:
- 5-7 (totally inactive at pGH 4.5, pH optimum at pH 5.0, 30% of maximal activity at pH 7.0); Streptomyces phaeochromogenes [van Pee 1984]

Temperature optimum:
- 25 °C (assay at); Dictyostelium discoideum [Nicolussi 2018]

pI:
- 4 (isoelectric focusing, pH-range 3.5-9.5); Streptomyces phaeochromogenes [van Pee 1985]
- 4.7 (isoelectric focusing, pH-range 2.5-6.5); Pseudomonas sp. [Kuusk 2001]

pH stability:
- 4-12 (30 min, stable); Pseudomonas sp. [Kuusk 2001]

Thermal stability:
- 55 °C (30 min, stable); Pseudomonas sp. [Kuusk 2001]
- 59.6 °C (recombinant deglycosylated DdPoxA at pH 7.0 shows a mid-point transition of 59.6°C in the far-UV at 208 nm reflecting unfolding of the secondary structure); Dictyostelium discoideum [Nicolussi 2018]
- 62 °C (recombinant glycosylated DdPoxA at pH 7.0 shows a mid-point transition of 62°C in the far-UV at 208 nm reflecting unfolding of the secondary structure); Dictyostelium discoideum [Nicolussi 2018]
- 71.1-80.4 °C (recombinant ferric glycosylated DdPoxA shows two independent unfolding events with Tm values of 71.1°C and 80.4°C, respectively, at pH 7.0. The thermal stability rapidly decreases at alkaline pH, whereas stability is retained in the acidic region until pH 5.0); Dictyostelium discoideum [Nicolussi 2018]

Crystal structure:
- analysis of the enzyme crystal structure determined at 2.5 A resolution, molecular replacement; Dictyostelium discoideum [Nicolussi 2018]

Cloning:
- gene poxA, recombinant expression of N-terminally His-tagged enzyme in Pichia pastoris strain BG11 the enzyme is secreted, recombinant expression of GFP-tagged enzyme in Dictyostelium discoideum cells; Dictyostelium discoideum [Nicolussi 2018]

Purification:
- partial; Streptomyces phaeochromogenes [van Pee 1984]
- recombinant extracellular N-terminally His-tagged enzyme from Pichia pastoris strain BG11 by ammonium sulfate fractionation and nickel affinity chromatography; Dictyostelium discoideum [Nicolussi 2018]

Enzyme: EC 1.11.1.B7: bromide peroxidase (heme-containing).
Class: Oxidoreductases > Acting on a peroxide as acceptor > Peroxidases
Synonyms: DdPoxA, heme peroxidase, More, peroxinectin A
Protein:
- EF group 70B; Pseudomonas sp. [Kuusk 2001]
- NRRL B-3559; Streptomyces phaeochromogenes, Streptomyces phaeochromogenes NRRL B-3559 [van Pee 1984]
- RRL B-3559; Streptomyces phaeochromogenes, Streptomyces phaeochromogenes RRL B-3559 [van Pee 1985]
- poxA (Q6TMK4); Dictyostelium discoideum [Nicolussi 2018]
Names used:
- cf. EC 1.11.1.7; Dictyostelium discoideum [Nicolussi 2018]
- DdPoxA; Dictyostelium discoideum [Nicolussi 2018]
- heme peroxidase; Dictyostelium discoideum [Nicolussi 2018]
- peroxinectin A (UniProt); Dictyostelium discoideum [Nicolussi 2018]

References:
[Kuusk 2001] Kuusk, H.; Bjorklund, M.; Rydstrom, J. Purification and characterization of a novel bromoperoxidase-catalase isolated from bacteria found in recycled pulp white water (2001), Enzyme Microb. Technol., 28, 617-624.
[van Pee 1984] van Pee, K.H.; Lingens, F. Detection of a bromoperoxidase in Streptomyces phaeochromogenes (1984), FEBS Lett., 173, 5-8.
[van Pee 1985] van Pee, K.H.; Lingens, F. Purification and molecular and catalytic properties of bromoperoxidase from Streptomyces phaeochromogenes (1985), J. Gen. Microbiol., 131, 1911-1916.
[Nicolussi 2018] Nicolussi, A.; Dunn, J.; Mlynek, G.; Bellei, M.; Zamocky, M.; Battistuzzi, G.; Djinovic-Carugo, K.; Furtmueller, P.; Soldati, T.; Obinger, C. Secreted heme peroxidase from Dictyostelium discoideum insights into catalysis, structure, and biological role (2018), J. Biol. Chem., 293, 1330-1345 .